Organism: Homo sapiens
Source: scConnect, family

Members (3):
- CD22, CD33, SIGLEC8

Category: Sialic acid binding Ig like lectins